NRG
Organism: Homo sapiens
Source: CellChatDB complex, pathway

Members (6):
1. ERBB3, ERBB4, NRG1, NRG2, NRG3, NRG4